HGF Signaling in Keratinocytes (SBML model, repository sybila/biodivine-boolean-models) (part 2 of 2)

Publication: PMID 22962472

- CDKN2A: symbol S_44; in cytosol; initial 0; levels 0-1. Cyclin-dependent kinase inhibitor 2A [Homo sapiens(human)]
- CRKL: symbol S_45; in cytosol; initial 0; levels 0-1. v-crk avian sarcoma virus CT10 oncogene homolog-like [Homo sapiens (human)]
- Shc: symbol S_46; in cytosol; initial 0; levels 0-1. Src homology 2 domain containing transforming protein 1 UniProt ID:P29353 Gene Name: SHC1 Gene ID: 6464
- IL8: symbol S_47; in cytosol; initial 0; levels 0-1. Interleukin 8 [Homo sapiens (human)] UniProt
- uPAR: symbol S_48; in cytosol; initial 0; levels 0-1. Plasminogen activator, urokinase receptor [Homo sapiens (human)]
- PTGS2: symbol S_49; in cytosol; initial 0; levels 0-1. Prostaglandin-endoperoxide synthase 2 (prostaglandin G/H synthase and cyclooxygenase) [Homo sapiens (human)]
- Erk: symbol S_50; in cytosol; initial 0; levels 0-1. mitogen-activated protein kinase Mitogen-activated protein kinase 1 UniProt ID: P28482
- MMP1_10: symbol S_51; in cytosol; initial 0; levels 0-1. Matrix metallopeptidase 1 (interstitial collagenase) [Homo sapiens (human)]
- Mekk1: symbol S_52; in cytosol; initial 0; levels 0-1. Mitogen-activated protein kinase kinase kinase 1 UniProt ID: Q13233
- cFOS: symbol S_53; in cytosol; initial 0; levels 0-1. Proto-oncogene c-Fos UniProt ID: P01100 Gene Name: FOS Gene ID: 23
- MLK3: symbol S_54; in cytosol; initial 0; levels 0-1. Mitogen-activated protein kinase kinase kinase 11 UniProt ID: Q16584
- uPA: symbol S_55; in cytosol; initial 0; levels 0-1. Plasminogen activator, urokinase [Homo sapiens(human)]
- PAK1: symbol S_56; in cytosol; initial 0; levels 0-1. P21/cdc42/Rac-1 activated kinase UniProt ID: Q13153 Gene Name: PAK1 Gene ID: 5058
- RSK: symbol S_57; in cytosol; initial 0; levels 0-1. Ribosomal protein S6 kinase, 90kDa, polypeptide 1 [Homosapiens (human)]
- DAG: symbol S_58; in cytosol; initial 0; levels 0-1. Diacylglycerol PubChem ID: 6026790
- C3G: symbol S_59; in cytosol; initial 0; levels 0-1. Rap guanine nucleotide exchange factor (GEF) 1 [Homo sapiens (human)]
- Cdc42_Rac1: symbol S_60; in cytosol; initial 0; levels 0-1. Cell division cycle 42 [Homo sapiens (human)]
- Raf: symbol S_62; in cytosol; initial 0; levels 0-1. Zinc fingers and homeoboxes 2 [Homosapiens (human)] Uniprot ID: P04049
- PI3K: symbol S_63; in cytosol; initial 0; levels 0-1. phosphoinositide-3-kinase catalytic, alpha polypeptide (PIK3CA) UniProt Accession ID: P42336 catalytic, beta polypeptide (PIK3CB) UniProt Accessio
- MET: symbol S_65; in cytosol; initial 0; levels 0-1. Met proto-oncogene [Homo sapiens (human)]
- Rap1: symbol S_67; in cytosol; initial 0; levels 0-1
- PLC_g: symbol S_68; in cytosol; initial 0; levels 0-1. Phospholipase C, gamma 1 (PLCG1) UniProt Accession ID: P19174 Gene Name: PLCG1 NCBI Gene ID: 5535

Logical rules
- STAT3: level 1 if S_50 = 1; otherwise 0
   inputs: Erk (activates)
   Erk activates stat3 [1].
- cJUN: level 1 if S_27 = 1 and S_30 = 1; otherwise 0
   inputs: JNK (activates), p38 (activates)
   JNK and p38 are required for cJun activation [1].
- PAK2: level 1 if S_60 = 1; otherwise 0
   inputs: Cdc42_Rac1 (activates)
   Cdc42/Rac1 activates PAK2 [1].
- EGFR: level 1 if S_33 = 1 or S_12 = 1; otherwise 0
   inputs: EGF (activates), HBEGF (activates)
   HBEGF activates EGFR [1].
- Mkk6: level 1 if S_54 = 1; otherwise 0
   inputs: MLK3 (activates)
   MLK3 activates MKK6 [1].
- CREB: level 1 if S_57 = 1; otherwise 0
   inputs: RSK (activates)
   RSK activates CREB [1].
- CDKN1A: level 1 if S_1 = 1; otherwise 0
   inputs: STAT3 (activates)
   STAT3 activates CDKN1A [1].
- Elk1: level 1 if S_27 = 1 or S_50 = 1; otherwise 0
   inputs: JNK (activates), Erk (activates)
   Erk or JNK can activate Elk1 [1].
- CDK2: level 1 if S_25 = 1 and (not (S_8 = 1) or not (S_44 = 1)); otherwise 0
   inputs: CyclinD (activates), CDKN1A (inhibits), CDKN2A (inhibits)
   CyclinD activates CDK2 when CDKN1A or CDKN2A are inactive. [1].
- Fak: level 1 if S_43 = 1 and S_67 = 1 and not (S_66 = 1); otherwise 0
   inputs: Rap1 (activates), PTEN (inhibits), Integrins (activates)
   Rap1 and integrins are both required for activation of FAK. PTEN deactivates FAK and is positive over both activators [1].
- Ras: level 1 if S_31 = 1; otherwise 0
   inputs: SOS (activates)
- CellMigration: level 1 if S_47 = 1 and S_28 = 1 and S_40 = 1 and S_49 = 1; otherwise 0
   inputs: CTGF (activates), CCL20 (activates), IL8 (activates), PTGS2 (activates)
   CCL20, CTGF, IL8 and PTGS2 are all required for cell migration to occur [1].
- Mkk3: level 1 if S_54 = 1; otherwise 0
   inputs: MLK3 (activates)
   MLK3 activates MKK3 [1].
- IP3: level 1 if S_68 = 1; otherwise 0
   inputs: PLC_g (activates)
   PLC gamma activates IP3 [1].
- Mkk4: level 1 if S_54 = 1 or S_52 = 1 or S_36 = 1; otherwise 0
   inputs: MLK3 (activates), Mekk1 (activates), Mekk4 (activates)
   MLK3, Mekk1, or Mekk4 could activate Mkk4 [1].
- ECM: level 1 if S_51 = 1; otherwise 0
   inputs: MMP1_10 (activates)
   MMP1_10 activates ECM [1].
- Mekk7: level 1 if S_52 = 1; otherwise 0
   inputs: Mekk1 (activates)
   Mekk1 activates Mekk7 [1].
- cMYC: level 1 if S_50 = 1; otherwise 0
   inputs: Erk (activates)
   Erk activates cMYC [1].
- AP1: level 1 if S_53 = 1 and S_2 = 1; otherwise 0
   inputs: cFOS (activates), cJUN (activates)
   cFOS and cJUN are both required to activate AP1 [1].
- EGR1: level 1 if S_50 = 1; otherwise 0
   inputs: Erk (activates)
   Erk activates EGR1 [1].
- Ca: level 1 if S_17 = 1; otherwise 0
   inputs: IP3 (activates)
   IP3 activates Ca [1].
- CyclinD: level 1 if S_9 = 1 or S_34 = 1; otherwise 0
   inputs: Elk1 (activates), ATF2 (activates)
   ATF2 or Elk1 can activate CyclinD [1].
- PKC: level 1 if S_58 = 1 and S_24 = 1 and not (S_64 = 1); otherwise 0
   inputs: Ca (activates), AKAP12 (inhibits), DAG (activates)
   Ca and DAG are both required to activate PKC, but AKAP12 inhibits PKC and is dominant over both activators [1].
- JNK: level 1 if S_4 = 1 or S_20 = 1 and S_18 = 1; otherwise 0
   inputs: PAK2 (activates), Mekk7 (activates), Mkk4 (activates)
   PAK2 can activate JNK or Mekk7 can activate JNK in conjunction with Mkk4 [1,2,3].
- CTGF: level 1 if S_50 = 1 or S_30 = 1; otherwise 0
   inputs: p38 (activates), Erk (activates)
   Erk and p38 can each activate CTGF [1].
- Plasmin: level 1 if S_55 = 1 and S_61 = 1; otherwise 0
   inputs: PAI-1 (activates), uPA (activates)
   PAI-1 and uPA activate plasmin [1].
- p38: level 1 if S_16 = 1 and S_6 = 1 and not (S_13 = 1) or S_56 = 1; otherwise 0
   inputs: Mkk6 (activates), Mkk3 (activates), DUSP1 (inhibits), PAK1 (activates)
   Mkk3 activates p38 in conjunction Mkk6. Alternately, PAK1 can activate p38. DUSP1 is an inactivator of p38 and is dominant over Mkk3 [1].
- SOS: level 1 if S_39 = 1; otherwise 0
   inputs: Grb2 (activates)
   Grb2 activates SOS [1].
- Proliferation: level 1 if S_10 = 1 and S_25 = 1; otherwise 0
   inputs: CyclinD (activates), CDK2 (activates)
   CDK2 and CyclinD are both required for cell proliferation [1].
- HBEGF: level 1 if S_30 = 1 or S_50 = 1; otherwise 0
   inputs: p38 (activates), Erk (activates)
   Erk and p38 can each activate HBEGF [1].
- ATF2: level 1 if S_27 = 1 and S_30 = 1; otherwise 0
   inputs: JNK (activates), p38 (activates)
   JNK and p38 are both required to activate ATF2 [1].
- ETS: level 1 if S_50 = 1; otherwise 0
   inputs: Erk (activates)
   Erk activates ETS [1].
- Mekk4: level 1 if S_60 = 1; otherwise 0
   inputs: Cdc42_Rac1 (activates)
   Cdc42/Rac1 activates Mekk4 [1].
- Akt: level 1 if S_63 = 1 and not (S_66 = 1); otherwise 0
   inputs: PTEN (inhibits), PI3K (activates)
   PI3K activates Akt, while PTEN inhibits Akt and is dominant over PI3K [1].
- DOCK180: level 1 if S_45 = 1; otherwise 0
   inputs: CRKL (activates)
   CRKL activates DOCK 180 [1,2].
- Grb2: level 1 if S_46 = 1; otherwise 0
   inputs: Shc (activates)
   Shc activates Grb2 [1].
- CCL20: level 1 if S_50 = 1; otherwise 0
   inputs: Erk (activates)
   ERK activates CCL20 [1].
- Mek: level 1 if S_52 = 1 or S_62 = 1; otherwise 0
   inputs: Mekk1 (activates), Raf (activates)
   Raf or Mekk1 can each activate Mek [1].
- PAK3: level 1 if S_60 = 1; otherwise 0
   inputs: Cdc42_Rac1 (activates)
   Cdc42/Rac1 activates PAK3 [1].
- Integrins: level 1 if S_19 = 1; otherwise 0
   inputs: ECM (activates)
   ECM activates integrins [1].
- CDKN2A: level 1 if S_9 = 1 or S_35 = 1; otherwise 0
   inputs: Elk1 (activates), ETS (activates)
   Elk1 or ETS can activate CDKN2A [1].
- CRKL: level 1 if S_39 = 1; otherwise 0
   inputs: Grb2 (activates)
   Grb2 activates CRKL [1].
- Shc: level 1 if S_65 = 1 or S_11 = 1 or S_5 = 1; otherwise 0
   inputs: MET (activates), Fak (activates), EGFR (activates)
   EGFR, Fak, or MET can each activate Shc [1].
- IL8: level 1 if S_50 = 1 or S_30 = 1; otherwise 0
   inputs: p38 (activates), Erk (activates)
   Erk or p38 can each activate IL8 [1].
- uPAR: level 1 if S_22 = 1; otherwise 0
   inputs: AP1 (activates)
   AP1 activates uPAR [1].
- PTGS2: level 1 if S_34 = 1 or S_53 = 1 and S_2 = 1; otherwise 0
   inputs: cFOS (activates), cJUN (activates), ATF2 (activates)
   PTGS2 can be activated by either the presence of both cJUN and cFOS, or the presence of ATF2 [1].
- Erk: level 1 if S_41 = 1; otherwise 0
   inputs: Mek (activates)
   Mek activates Erk [1].
- MMP1_10: level 1 if S_29 = 1; otherwise 0
   inputs: Plasmin (activates)
   Plasmin activates MMP1/10 [1].
- Mekk1: level 1 if S_60 = 1; otherwise 0
   inputs: Cdc42_Rac1 (activates)
   Cdc42/Rac1 activates Mekk1 [1].
- cFOS: level 1 if S_50 = 1; otherwise 0
   inputs: Erk (activates)
   Erk activates cFos [1].
- MLK3: level 1 if S_60 = 1; otherwise 0
   inputs: Cdc42_Rac1 (activates)
   Cdc42/Rac1 activates MLK3 [1].
- uPA: level 1 if S_48 = 1; otherwise 0
   inputs: uPAR (activates)
   uPAR activates uPA [1].
- PAK1: level 1 if S_60 = 1; otherwise 0
   inputs: Cdc42_Rac1 (activates)
   Cdc42/Rac1 activates PAK1 [1].
- RSK: level 1 if S_50 = 1; otherwise 0
   inputs: Erk (activates)
   Erk activates Rsk [1].
- DAG: level 1 if S_68 = 1; otherwise 0
   inputs: PLC_g (activates)
   PLCg activates DAG [1].
- C3G: level 1 if S_45 = 1; otherwise 0
   inputs: CRKL (activates)
   CRKL activates C3G [1].
- Cdc42_Rac1: level 1 if S_37 = 1 and S_14 = 1 and S_38 = 1; otherwise 0
   inputs: Akt (activates), Ras (activates), DOCK180 (activates)
   Akt, DOCK 180 and Ras are all required for CDC42/Rac1 activation [1].
- Raf: level 1 if S_14 = 1 and S_42 = 1 and S_26 = 1; otherwise 0
   inputs: Ras (activates), PAK3 (activates), PKC (activates)
   PAK3, PKC, and Ras are all required for activation of Raf [1].
- PI3K: level 1 if S_65 = 1 or S_5 = 1 and S_11 = 1; otherwise 0
   inputs: MET (activates), Fak (activates), EGFR (activates)
   EGFR and FAK can jointly activate PI3K. Alternately, MET can activate PI3K [1].
- MET: level 1 if S_3 = 1; otherwise 0
   inputs: HGF (activates)
   HGF activates MET [1].
- Rap1: level 1 if S_59 = 1; otherwise 0
   inputs: C3G (activates)
- PLC_g: level 1 if S_65 = 1 or S_5 = 1; otherwise 0
   inputs: MET (activates), EGFR (activates)
   EGFR or MET can activate PLC gamma [1].